MSM1 (SGD:S000003403)
Organism: Saccharomyces cerevisiae S288C
Type: Gene Ontology causal activity model

Annotated activities:
- MSM1 has methionine-tRNA ligase activity [PMID 2645139]
- MSM1 has no recorded biological process [GO_REF:0000015]
Other statements:
- MSM1 (located in mitochondrion) [PMID 14576278]
- MSM1 (located in mitochondrion) [PMID 16823961]
- MSM1 (located in mitochondrion) [PMID 24769239]
- MSM1 (located in mitochondrion) [PMID 2645139]